Organism: Homo sapiens

Ligands in cell-cell communication lists:
- SECTM1 (Secreted and transmembrane protein 1): listed by ConnectomeDB2025, LIANA consensus, NicheNet v1, NicheNet v2, Qiao 2014, connectomeDB2020; plasma membrane; secreted ligand; predicted; PMID 24157461, 24211252, 10652336
- LGALS1 (Galectin-1): listed by ConnectomeDB2025; PMID 10946254

Receptor: CD7
Protein name: T-cell antigen CD7